Automatic matches of the figure's words to Homo sapiens gene names (unchecked): RHOA, OTP, UBC, XIAP

Caption: A model for the XIAP-regulated RhoGDI SUMOylation signaling pathway in modulation of cell motility. SUMO-RhoGDI down-regulates Rho GTPase (RhoA, Rac1, and Cdc42) activity. XIAP binds to RhoGDI through its RING domain and inhibits RhoGDI SUMOylation at Lys-138, resulting in activation of GTPases, through which XIAP promotes actin polymerization and facilitates cell migration, invasion, and metastasis.
Paper: RhoGDI SUMOylation at Lys-138 Increases Its Binding Activity to Rho GTPase and Its Inhibiting Cancer Cell Motility. Jianxiu Yu, et al. J Biol Chem. 2012 Apr 20;287(17):13752-13760. PMC3340185, F5
Pathway figure: A model for the XIAP-regulated RhoGDI SUMOylation signaling pathway in modulation of cell motility
